GCN2 phosphorylation of eIF2 derepresses GCN4 translation; GCN4 activates HIS4 (S. cerevisiae)
GO-CAM causal activity model. Organism: Saccharomyces cerevisiae S288C.

Steps, upstream to downstream:
1. eukaryotic translation initiation factor 2alpha kinase activity, enabled by GCN2 [PMID 8798780]
   input: SUI2 [PMID 8798780]
   occurs in: cytosolic ribosome [PMID 2038314]
   part of: GCN2-mediated signaling [PMID 1739968]
   directly negatively regulates (-) step 2 (CPX-427 translation initiation factor activity) [PMID 1739968]
2. translation initiation factor activity, enabled by CPX-427 [PMID 16565414]
   occurs in: cytosolic ribosome [PMID 16565414]
   part of: translation reinitiation [PMID 1739968]
   indirectly negatively regulates (-) step 3 (GCN4 DNA-binding transcription activator activity, RNA polymerase II-specific) [PMID 7565788]
3. DNA-binding transcription activator activity, RNA polymerase II-specific, enabled by GCN4 [PMID 19940160]
   input: HIS4 [PMID 3464968]
   occurs in: nucleus [PMID 12455686]
   part of: positive regulation of histidine biosynthetic process [PMID 12665580]
   indirectly positively regulates (+) step 6 (HIS4 phosphoribosyl-ATP diphosphatase activity) [PMID 12665580]; step 5 (HIS4 phosphoribosyl-AMP cyclohydrolase activity) [PMID 12665580]; step 4 (HIS4 histidinol dehydrogenase activity) [PMID 12665580]
4. histidinol dehydrogenase activity, enabled by HIS4 [PMID 379004, PMID 5919326]
   part of: L-histidine biosynthetic process [PMID 5919326]
5. phosphoribosyl-AMP cyclohydrolase activity, enabled by HIS4 [PMID 379004, PMID 5919326]
   part of: L-histidine biosynthetic process [PMID 5919326]
6. phosphoribosyl-ATP diphosphatase activity, enabled by HIS4 [PMID 379004, PMID 5919326]
   part of: L-histidine biosynthetic process [PMID 5919326]

Gene products: CPX-427, GCN2, GCN4, HIS4, SUI2